Pathway: (R)-mevalonate biosynthesis
Organism: Sulfolobus acidocaldarius (strain ATCC 33909 / DSM 639 / JCM 8929 / NBRC 15157 / NCIMB 11770)

Class: Metabolic intermediate biosynthesis

Sub-pathway: (R)-mevalonate from acetyl-CoA
Step 2 of 3: Hydroxymethylglutaryl-CoA synthase, gene Saci_1362, UniProt Q4J933, EC 2.3.3.10
  acetoacetyl-CoA + acetyl-CoA + H2O => (3S)-3-hydroxy-3-methylglutaryl-CoA + CoA + H(+) [RHEA:10188]
  Evidence for the pathway: by sequence model
